Pathway figure: Artemisinin attenuated ischemic stroke induced cell apoptosis through activation of ERK1/2/CREB/BCL-2 signaling pathway in vitro and in vivo
Paper: Artemisinin attenuated ischemic stroke induced cell apoptosis through activation of ERK1/2/CREB/BCL-2 signaling pathway in vitro and in vivo. Tangming Peng, et al. Int J Biol Sci. 2022;18(11):4578-4594. PMC9295073, F8
Possible Homo sapiens genes, matched automatically to the figure's text: MAPK3, MAPK1, CREB1, CREB3, CREB5, CREB3L1, CREB3L2, CREB3L3, CREB3L4, CREM, ATF1, ATF2, BCL2, FGFR1

Caption: The possible mechanism of artemisinin mediated neuroprotection against ischemic stroke-induced injury. Artemisinin stimulated ERK1/2 related signaling pathway in PC12 cells and the brain of MCAO mice model, resulting in the reduction of oxidative stress and inhibition of apoptosis and neuroinflammation.
